Understanding the Clinical Use of Levosimendan and Perspectives on its Future in Oncology
Understanding the Clinical Use of Levosimendan and Perspectives on its Future in Oncology. Eduarda Ribeiro, et al. Biomolecules. 2023 Sep;13(9):1296. PMC10526140, F4

The diagram portrays the comprehensive signalling model involving tumour suppressors like p53 and BRCA1. It visually represents how various molecules, well-established for their roles in influencing cell proliferation, DNA damage response and cell cycle control interact within the regulatory pathway.

Automatic matches of the figure's words to Homo sapiens gene names (unchecked): PTEN, MYC, BRCA2, BRCA1, AMT, ATR
